Pathway: gluconeogenesis
Organism: Methanococcoides burtonii (strain DSM 6242 / NBRC 107633 / OCM 468 / ACE-M)

Class: Carbohydrate biosynthesis

Member: Triosephosphate isomerase, gene tpiA (Mbur_1995), UniProt Q12UK2, EC 5.3.1.1
  D-glyceraldehyde 3-phosphate = dihydroxyacetone phosphate [RHEA:18585]
  Location: Cytoplasm
  Evidence for the pathway: by sequence model
